E3 ubiquitin ligase: TRIM22 (tripartite motif containing 22)
Species: Homo sapiens
Database: UbiBrowser, known E3 ligase substrates
Description: E3 family: RING

Substrates (5):
- IKBKG (inhibitor of nuclear factor kappa B kinase regulatory subunit gamma): TRIM22 promotes K63-linked ubiquitination of IKKγ; PMID 32814880
- IRF3 (interferon regulatory factor 3): In addition, FoxO1 destabilized IRF3 by facilitating E3 ligase TRIM22- or TRIM21-mediated K48-linked ubiquitination of IRF3.; PMID 33187908
- NFKB1 (nuclear factor kappa B subunit 1): Co-immunoprecipitations demonstrated that TRIM22 bound a negative regulator of NF-kappaB, NF-kappaB inhibitor alpha (IkappaBalpha), and accelerated its degradation by inducing K48-linked ubiquitination; PMID 32814880
- NFKBIA (NFKB inhibitor alpha): Co-immunoprecipitations demonstrated that TRIM22 bound a negative regulator of NF-κB, NF-κB inhibitor alpha (IκBα), and accelerated its degradation by inducing K48-linked ubiquitination.; PMID 32814880
- TRIM22 (tripartite motif containing 22): It was found that TRIM22 underwent self-ubiquitylation in vitro in combination with the E2 enzyme UbcH5B and the ubiquitylation was dependent on its RING finger domain; PMID 18656448
